Possible Homo sapiens genes, matched automatically to the figure's text: NELFCD, IL17A, IFNG, IL4, CD4

Caption: Contribution of the CD5-CK2 signaling pathway to the generation of Th1, Th2, and Th17 cells from naïve CD4+ T-cells. Naïve CD4+ T-cells were co-cultured with irradiated APCs and stimulated with MOG35-55 peptide (A) or anti-CD3 (B) under non-polarizing (unpolarized) or polarizing conditions and generation of Th subpopulations was evaluated. Numbers in each quadrant represent the average frequency of CD4+ T-cells expressing IFNγ, IL-17a and/or IL-4±SEM from four independent experiments performed with at least three mice per experiment. C, Percent 7-AAD+CD4+ T-cell at 24 h and 120 h and D, RORγt+CD4+ T-cells at 120 h following stimulation with MOG35-55 peptide under Th17 polarizing conditions. Data is mean±SEM of three independent experiments with at least two mice/group. E, pSTAT1 (Ser727) and F, pSTAT3 (Tyr705) in CD4+ T-cells stimulated for 72h with MOG35-55 peptide under Th17 polarizing conditions. The filled shaded histograms are unstimulated and the dashed histograms are isotype immunoglobulin stained cell controls. For pSTAT1 (E), the MFI of 2D2.CD5ΔCK2BD is 52±4.8 and 2D2.CD5WT is 30±4.3. For pSTAT3 (F) the MFI for 2D2.CD5ΔCK2BD is 32±2.9 and 2D2.CD5WT is 21±3.5. Histograms represent data from one representative mouse per group from two mice/experiment, n=3 experiments. *p<0.05, **p<0.01, ***p<0.001.
Paper: CD5-dependent CK2 activation pathway regulates threshold for T-cell anergy. Christine M. Sestero, et al. J Immunol. ;189(6):2918-2930. PMC3436980, F3
Pathway figure: Contribution of the CD5-CK2 signaling pathway to the generation of Th1, Th2, and Th17 cells from naïve CD4+ T-cells
